pelargonidin-3,5-diglucoside (cpd24730) in ModelSEED biochemistry

formula C27H30O15, charge 0, mass 594.0; SMILES [O-]c1cc(O[C@@H]2O[C@H](CO)[C@@H](O)[C@H](O)[C@H]2O)c2cc(O[C@@H]3O[C@H](CO)[C@@H](O)[C@H](O)[C@H]3O)c(-c3ccc(O)cc3)[o+]c2c1; InChIKey SLCKJKWFULXZBD-ZOTFFYTFSA-N

Synonyms: pelargonidin-3,5-di-O-beta-D-glucoside

MetaCyc CPD-7137

Formed in:
- Pelargonidin 3-glucoside + UDP-GLUCOSE => UDP + H+ + pelargonidin-3,5-diglucoside (rxn24466, EC 2.4.1.-)
- UDP-glucose + Pelargonidin 3-glucoside => UDP + H+ + pelargonidin-3,5-diglucoside (rxn24467, EC 2.4.1.-)
- Pelargonidin 3-glucoside + 1-O-Vanilloyl-beta-D-glucose => H+ + Vanillate + pelargonidin-3,5-diglucoside (rxn48416)
Consumed in:
- Caffeoyl-CoA + pelargonidin-3,5-diglucoside <=> CoA + pelargonidin-3,5-diglucoside-5-O-caffeoylglucoside (rxn24475, EC 2.3.1.153)
- 4-Coumaroyl-CoA + pelargonidin-3,5-diglucoside <=> CoA + pelargonidin-3,5-diglucoside-5-O-p-coumaroylglucoside (rxn24476, EC 2.3.1.153)
- Caffeoyl-CoA + pelargonidin-3,5-diglucoside <=> CoA + Bisdemalonylsalvianin (rxn24647, EC 2.3.1.-)